# yphA to gpsA operon

Organism: Bacillus subtilis 168
Source: SubtiWiki

Genes in order:
1. yphA (BSU_22860): unknown
2. seaA (BSU_22850): unknown
3. ypzH (BSU_22849): unknown
4. yphC
5. gpsA (BSU_22830): glycerol-3-phosphate dehydrogenase (NAD)

Sigma factor: sigF
